Subunit: IL3RA
Organism: Homo sapiens

Complexes listed under this subunit:
IL3RA x2 [PDB; PDB:4jzj]
IL3 x2, IL3RA x2 [PDB; PDB:5uwc, PDB:5uv8]